One subsystem of Ankrah2021 - Genome scale metabolic model of Drosophila gut microbe Lactobacillus plantarum (BioModels MODEL2002040006), a genome-scale metabolic model of Lactiplantibacillus plantarum: 37 reactions and 63 genes.

1. METALA1c, EC 3.4.11.18, 3.4.11.1, 3.4.11.23
   H2O + L-methionyl-L-alanine ⇌ L-Alanine + L-Methionine  (cytoplasm)
   Genes: LpDm1_2195 or LpDm1_2910

2. HCO3 equilibration reaction, EC 4.2.1.1
   CO2 + H2O ⇌ H+ + Bicarbonate  (cytoplasm)
   Genes: LpDm1_0604

3. CPSS_LPL2
   2 dTDP-6-deoxy-L-mannose + 4 H2O + UDP glucose + UDPgalactose ⇌ capsular polysaccharide linkage unit, LPL specific + 2 dTDP + 5 H+ + UDP + UMP  (cytoplasm)
   Genes: (LpDm1_1780 and LpDm1_1781 and LpDm1_1782 and LpDm1_1784) or (LpDm1_1796 and LpDm1_1799 and LpDm1_1800 and LpDm1_1802 and LpDm1_1803 and LpDm1_1804) or (LpDm1_0368 and LpDm1_0369 and LpDm1_0370 and LpDm1_0371 and LpDm1_0372 and LpDm1_0373 and LpDm1_0375 and LpDm1_0376 and LpDm1_0377)

4. LPGS_LPL, EC 2.3.2.3
   L-Lysine-tRNA (Lys) + 0.01 Phospatidylglycerol (LPL specific) → 0.01 1-lysyl-phosphatidyl glycerol (LPL specific) + tRNA(Lys)  (cytoplasm)
   Genes: LpDm1_0828

5. GLNTAL
   ATP + L-Glutamine + L-Glutamyl-tRNA(Glu) + H2O ⇌ ADP + L-Glutaminyl-tRNA(Gln) + L-Glutamate + H+ + Phosphate  (cytoplasm)
   Genes: LpDm1_1739 and LpDm1_1740 and LpDm1_1738

6. Aspartate transaminase, EC 2.6.1.1
   4-Hydroxy-L-glutamate + 2-Oxoglutarate ⇌ D-4-Hydroxy-2-oxoglutarate + L-Glutamate  (cytoplasm)
   Genes: LpDm1_2781

7. Aspartate transaminase, EC 2.6.1.1
   2-Oxoglutarate + L-Cysteine + H+ ⇌ L-Glutamate + Mercaptopyruvate  (cytoplasm)
   Genes: LpDm1_2781

8. Hypothetical enyme, EC 3.1.3.74
   H2O + Pyridoxamine 5-phosphate → Phosphate + Pyridoxamine  (cytoplasm)
   Genes: non-geneassociatedreaction

9. N-acetylmuramoyl-L-alanine amidase, EC 3.5.1.28
   N-Acetyl-D-muramoyl-L-alanine + H2O → N-Acetyl-D-muramoate + L-Alanine  (cytoplasm)
   Genes: LpDm1_0233

10. GLTAL
   0.01 lipoteichoic acid (n=25, LPL specific) + 25 UDP glucose → 0.01 Lipoteichoic acid (n=25 with glucose residues, LPL specific) + 25 H+ + 25 UDP  (cytoplasm)
   Genes: LpDm1_2385 or LpDm1_0452 or LpDm1_0453 or LpDm1_0108 or LpDm1_0109 or LpDm1_0138

11. L 2 hydroxyisocaproate dehydrogenase
   4-Methyl-2-oxopentanoate + H+ + Nicotinamide adenine dinucleotide - reduced ⇌ L-2-hydroxyisocaproate + Nicotinamide adenine dinucleotide  (cytoplasm)
   Genes: LpDm1_1694 or LpDm1_0503 or LpDm1_2106

12. 3 Methyl 2 oxobutanoate decarboxylase, EC 4.1.1.72
   3-Methyl-2-oxobutanoate + H+ → 2-methylpropanal + CO2  (cytoplasm)
   Genes: non-geneassociatedreaction

13. 2MPALDH
   2-methylpropanal + H2O + Nicotinamide adenine dinucleotide ⇌ 2-methylpropanoic acid + 2 H+ + Nicotinamide adenine dinucleotide - reduced  (cytoplasm)
   Genes: non-geneassociatedreaction

14. 2MPDH
   2-methylpropanal + H+ + Nicotinamide adenine dinucleotide - reduced ⇌ 2-methylpropanol + Nicotinamide adenine dinucleotide  (cytoplasm)
   Genes: non-geneassociatedreaction

15. 3 Methyl 2 oxopentanoate decarboxylase, EC 4.1.1.72
   (S)-3-Methyl-2-oxopentanoate + H+ → 2-Methylbutanal + CO2  (cytoplasm)
   Genes: non-geneassociatedreaction

16. 2 methylbutanal dehydrogenase acid forming
   2-Methylbutanal + H2O + Nicotinamide adenine dinucleotide ⇌ 2-methyl butanoic acid + 2 H+ + Nicotinamide adenine dinucleotide - reduced  (cytoplasm)
   Genes: non-geneassociatedreaction

17. 2MBDH
   2-Methylbutanal + H+ + Nicotinamide adenine dinucleotide - reduced ⇌ 2-methylbutanol + Nicotinamide adenine dinucleotide  (cytoplasm)
   Genes: non-geneassociatedreaction

18. 4 Methyl 2 oxopentanoate decarboxylase, EC 4.1.1.1
   4-Methyl-2-oxopentanoate + H+ → 3-methylbutanal + CO2  (cytoplasm)
   Genes: non-geneassociatedreaction

19. 3MBALDH
   3-methylbutanal + H2O + Nicotinamide adenine dinucleotide ⇌ 3-methylbutanoic acid + 2 H+ + Nicotinamide adenine dinucleotide - reduced  (cytoplasm)
   Genes: non-geneassociatedreaction

20. 3MBDH
   3-methylbutanal + H+ + Nicotinamide adenine dinucleotide - reduced ⇌ 3-methylbutanol + Nicotinamide adenine dinucleotide  (cytoplasm)
   Genes: non-geneassociatedreaction

21. 4MT2ODC
   4-Methylthio-2-oxobutanoate → CO2 + Methional  (cytoplasm)
   Genes: non-geneassociatedreaction

22. Oxidative decarboxylation of acetolacate chemical
   (S)-2-Acetolactate + H+ + 0.5 O2 → CO2 + Diacetyl + H2O  (cytoplasm)
   Genes: non-geneassociatedreaction

23. CDP glycerol glycerophosphotransferase, EC 2.7.8.12
   CDP-glycerol + Undecaprenyl-diphospho-N-acetylglucosamine-N-acetylmannosamine → CMP + H+ + Undecaprenyl-diphospho-N-acetylglucosamine-N-acetylmannosamine-glycerolphosphate  (cytoplasm)
   Genes: no_DmCS_equivalent

24. CDP ribitol phosphoribitoltransferase 25 units with ribitol P
   25 CDPribitol + Undecaprenyl-diphospho-N-acetylglucosamine-N-acetylmannosamine-glycerolphosphate → 25 CMP + 25 H+ + undecaprenyl-teichoic acid with ribitol  (cytoplasm)
   Genes: (LpDm1_2712 and LpDm1_2113 and LpDm1_2112) or (LpDm1_0228 and LpDm1_2113 and LpDm1_2112)

25. CMPDC
   4-Coumarate + H+ → 4-vinyl p-coumaric acid + CO2  (cytoplasm)
   Genes: LpDm1_2981

26. EPPP, EC 3.6.1.11
   H2O + Polyphosphate → 2 H+ + Phosphate  (cytoplasm)
   Genes: LpDm1_1657 or LpDm1_0718 or LpDm1_1655

27. GRTAL
   teichoic acid containing ribitol-P + 25 UDP glucose → ribitol teichoic acid (n=25) with glucose substitutions + 25 H+ + 25 UDP  (cytoplasm)
   Genes: LpDm1_0065 or LpDm1_0593 or LpDm1_1674

28. IMLDH
   H+ + Imidazole pyruvate + Nicotinamide adenine dinucleotide - reduced ⇌ imidazole lactate + Nicotinamide adenine dinucleotide  (cytoplasm)
   Genes: non-geneassociatedreaction

29. MGDS
   GTP + H+ + Molybdenum cofactor → moldybdopterin guanine dinucleotide + H2O + Diphosphate  (cytoplasm)
   Genes: no_DmCS_equivalent

30. NAD nucleosidase, EC 3.2.2.5
   H2O + Nicotinamide adenine dinucleotide → ADPribose + H+ + Nicotinamide  (cytoplasm)
   Genes: non-geneassociatedreaction

31. NAPRTase (rev), EC 2.4.2.11
   H+ + Nicotinate + 5-Phospho-alpha-D-ribose 1-diphosphate → Nicotinate D-ribonucleotide + Diphosphate  (cytoplasm)
   Genes: LpDm1_0573 or LpDm1_0930

32. NADH oxidase H2O forming
   2 H+ + 2 Nicotinamide adenine dinucleotide - reduced + O2 → 2 H2O + 2 Nicotinamide adenine dinucleotide  (cytoplasm)
   Genes: LpDm1_1240 or LpDm1_1252 or LpDm1_0176 or LpDm1_0198 or LpDm1_1083

33. NPR, EC 1.11.1.1
   Hydrogen peroxide + H+ + Nicotinamide adenine dinucleotide - reduced → 2 H2O + Nicotinamide adenine dinucleotide  (cytoplasm)
   Genes: LpDm1_1118 or LpDm1_1958

34. Phenylpyruvate oxidation chemical
   O2 + Phenylpyruvate → Benzaldehyde + H+ + Oxalate  (cytoplasm)
   Genes: non-geneassociatedreaction

35. ATP maintenance requirement, EC 3.6.1.15, 3.6.1.3, 3.6.1.5
   ATP + H2O → ADP + H+ + Phosphate  (cytoplasm)

36. MOADCST
   MPT synthase small subunit MoaD + ATP + L-Cysteine + H2O → MPT synthase sulfurylated small subunit (MoaD-SH) + AMP + Diphosphate + L-Serine  (cytoplasm)
   Genes: LpDm1_0477 and LpDm1_0478 and LpDm1_1492 and LpDm1_1491
   Note: moaD;MoeB;ThiI;IscS

37. Molybdopterin synthase
   2 MPT synthase sulfurylated small subunit (MoaD-SH) + Precursor Z in molybdenum cofactor biosynthesis + H2O → 2 MPT synthase small subunit MoaD + molybdopterin + 3 H+  (cytoplasm)
   Genes: no_DmCS_equivalent

Genes: LpDm1_2195, LpDm1_2910, LpDm1_0604, LpDm1_1780, LpDm1_1781, LpDm1_1782, LpDm1_1784, LpDm1_1796, LpDm1_1799, LpDm1_1800, LpDm1_1802, LpDm1_1803, LpDm1_1804, LpDm1_0368, LpDm1_0369, LpDm1_0370, LpDm1_0371, LpDm1_0372, LpDm1_0373, LpDm1_0375, LpDm1_0376, LpDm1_0377, LpDm1_0828, LpDm1_1739, LpDm1_1740, LpDm1_1738, non-geneassociatedreaction, LpDm1_0233, LpDm1_2781, LpDm1_2385, LpDm1_0452, LpDm1_0453, LpDm1_0108, LpDm1_0109, LpDm1_0138, LpDm1_1694, LpDm1_0503, LpDm1_2106, no_DmCS_equivalent, LpDm1_2981, LpDm1_2712, LpDm1_2113, LpDm1_2112, LpDm1_0228, LpDm1_1657, LpDm1_0718, LpDm1_1655, LpDm1_0065, LpDm1_0593, LpDm1_1674, LpDm1_0477, LpDm1_0478, LpDm1_1492, LpDm1_1491, LpDm1_0573, LpDm1_0930, LpDm1_1240, LpDm1_1252, LpDm1_0176, LpDm1_0198, LpDm1_1083, LpDm1_1118, LpDm1_1958

Subsystem: Unassigned